Transcription factor: CTNNB1 (catenin beta 1)
Species: Homo sapiens
Database: TRRUST v2
Content: regulatory links found by sentence-based text mining and checked by hand

Activated targets (8):
- CLDN2 (claudin 2): PMID 14751232
- JUN (Jun proto-oncogene, AP-1 transcription factor subunit): PMID 20300972, 19671687
- MMP14 (matrix metallopeptidase 14): PMID 21517265
- MMP7 (matrix metallopeptidase 7): PMID 11158322, 15000152
- MYC (MYC proto-oncogene, bHLH transcription factor): PMID 20300972, 21533051, 17724465, 18679417, 19662654, 19778454
- PLD1 (phospholipase D1): PMID 20442281
- STARD7 (StAR related lipid transfer domain containing 7): PMID 21622533
- VIM (vimentin): PMID 12750294

Repressed targets (1):
- RB1 (RB transcriptional corepressor 1): PMID 16628468

Targets reported both ways (1):
- CCND1 (cyclin D1): PMID 17109766, 20300972, 16628468, 18679417, 19662654, 19778454

Targets, direction not stated (12):
- AR (androgen receptor): PMID 16141201
- BIRC5 (baculoviral IAP repeat containing 5): PMID 19662654, 19778454
- CD44 (CD44 molecule (IN blood group)): PMID 17724465
- CHGA (chromogranin A): PMID 21551321
- FST (follistatin): PMID 24667650
- GLCE (glucuronic acid epimerase): PMID 22805760
- GLI2 (GLI family zinc finger 2): PMID 19797115
- NCOA2 (nuclear receptor coactivator 2): PMID 16141201
- NRCAM (neuronal cell adhesion molecule): PMID 17724465
- PPARD (peroxisome proliferator activated receptor delta): PMID 17724465
- PTGS2 (prostaglandin-endoperoxide synthase 2): PMID 11396184
- TCF7 (transcription factor 7): PMID 17724465
